MNXR198130: 4-oxalocrotonate tautomerase

Reaction: 2-oxohex-3-enedioic acid (MNXM1371232) = 2 H(+) (MNXM1) + (2E,4Z)-2-hydroxyhexa-2,4-dienedioate (MNXM730246)
Mass and charge balanced.
EC numbers: 5.3.2.-

The same reaction in each source database:
- ModelSEED rxn24985 (4-oxalocrotonate tautomerase; RXN-8529.c): (2Z)-5-oxohex-2-enedioate = 2-Hydroxymuconate
